SHPK, sedoheptulokinase (Homo sapiens)
======================================

Lipid-related gene in the LIPID MAPS Proteome Database (LMP001489). Gene ID 23729. UniProt Q9UHJ6.

Synonyms: CARKL; SHK
Alternate names: sedoheptulokinase; carbohydrate kinase-like protein
Map Location: 17p13
EC Number: 2.7.1.14
Summary: The protein encoded by this gene has weak homology to several carbohydrate kinases, a class of proteins involved in the phosphorylation of sugars as they enter a cell, inhibiting return across the cell membrane. Sequence variation between this novel gene and known carbohydrate kinases suggests the possibility of a different substrate, cofactor or changes in kinetic properties distinguishing it from other carbohydrate kinases. The gene resides in a region commonly deleted in cystinosis patients, suggesting a role as a modifier for the cystinosis phenotype. The genomic region is also rich in Alu repetitive sequences, frequently involved in chromosomal rearrangements. [provided by RefSeq, Jul 2008]
Biophysicochemical Properties: Kinetic parameters: KM=0.06 mM for sedoheptulose ; pH dependence: Optimum pH is 8.5. ;
Catalytic Activity: ATP + sedoheptulose = ADP + sedoheptulose 7- phosphate.
Function: Acts as a modulator of macrophage activation through control of glucose metabolism.
Induction: Down-regulated by LPS.
Similarity: Belongs to the FGGY kinase family.
Subcellular Location: Cytoplasm .
Tissue Specificity: Strongly expressed in liver, kidney and pancreas. Expressed at lower levels in placenta and heart. Very weakly expressed in lung and brain.
GO function: ATP binding (IEA); sedoheptulokinase activity (IDA)
GO process: carbohydrate metabolic process (IDA); cellular response to interleukin-13 (ISS); cellular response to interleukin-4 (ISS); cellular response to lipopolysaccharide (IDA); pentose-phosphate shunt, non-oxidative branch (ISS); phosphorylation (IDA); regulation of inflammatory response (ISS); regulation of macrophage activation (ISS)
GO component: cytoplasm (ISS)
Domains: Carbohydrate kinase, FGGY, N-terminal; Sedoheptulokinase